Cofactor and Prosthetic Group Biosynthesis in Plasmodium falciparum 3D7
Subsystem of iAM_Pf480, a genome-scale metabolic model of Plasmodium falciparum 3D7. It holds 55 reactions and 42 genes.
The model file names no subsystems; reactions are grouped by the subsystem or pathway that their identifiers have in BiGG, VMH, KEGG or MetaCyc, so a group may be only a fragment of its pathway.

- Chorismate + L-Glutamine -> 4-amino-4-deoxychorismate + L-Glutamate in the cytosol. 4-amino-4-deoxychorismate synthase (EC 2.6.1.85), encoded by pBAS [PF3D7_0922400]. Rhea 11672, 11675; KEGG R01716; MetaNetX MNXR95440.
- 4-amino-4-deoxychorismate -> 4-Aminobenzoate + H+ + Pyruvate in the cytosol. 4-aminobenzoate synthase (EC 4.1.3.38), encoded by ADCL [PF3D7_1458400]. Rhea 16201, 16203; KEGG R05553; MetaNetX MNXR95436.
- 4-Aminobenzoate + 6-hydroxymethyl-dihydropterin pyrophosphate -> Dihydropteroate + Diphosphate in the cytosol. Dihydropteroate synthase (EC 2.5.1.15), encoded by PPPK-DHPS [PF3D7_0810800]. Rhea 19950, 19949; KEGG R03067; MetaNetX MNXR140085.
- ATP + Dihydropteroate + L-Glutamate -> ADP + 7,8-Dihydrofolate + H+ + Phosphate in the cytosol. Dihydrofolate synthase (EC 6.3.2.12, 6.3.2.17), encoded by DHFS-FPGS [PF3D7_1324800]. Rhea 23585, 23587; KEGG R02237; MetaNetX MNXR140043.
- 7,8-Dihydrofolate + H+ + NADPH <-> NADP+ + 5,6,7,8-Tetrahydrofolate in the cytosol. Dihydrofolate reductase (EC 1.5.1.3), encoded by DHFR-TS [PF3D7_0417200]. Rhea 15010, 15009; KEGG R00939; MetaNetX MNXR97401.
- ATP + L-Cysteine + L-Glutamate -> ADP + Gamma-L-Glutamyl-L-cysteine + H+ + Phosphate in the cytosol. Gamma-glutamylcysteine synthetase (EC 6.3.2.2), encoded by gammaGCS [PF3D7_0918900]. Rhea 13285, 13287; KEGG R00894; MetaNetX MNXR100074.
- ATP + Gamma-L-Glutamyl-L-cysteine + Glycine -> ADP + Reduced glutathione + H+ + Phosphate in the cytosol. Glutathione synthetase (EC 6.3.2.3), encoded by GS [PF3D7_0512200]. Rhea 13558, 13557; KEGG R00497; MetaNetX MNXR100450.
- Oxidized glutathione + H+ + NADPH <-> 2 Reduced glutathione + NADP+ in the cytosol. Glutathione oxidoreductase (EC 1.8.1.7), encoded by GR [PF3D7_1419800] or TRXR [PF3D7_0923800]. Rhea 11740, 11743; KEGG R00115; MetaNetX MNXR100098.
- Glyceraldehyde 3-phosphate + L-Glutamine + D-Ribulose 5-phosphate <-> L-Glutamate + 3 H2O + H+ + Phosphate + Pyridoxal 5'-phosphate in the cytosol. Pyridoxal 5-phosphate synthase (EC 4.3.3.6), encoded by PDX2 [PF3D7_1116200] and PDX1 [PF3D7_0621200]. KEGG R07456; MetaNetX MNXR103369.
- H2O + Pyridoxal 5'-phosphate -> Phosphate + Pyridoxal in the cytosol. Pyridoxal 5-phosphate phosphatase (EC 3.1.3.74), encoded by PNPase [PF3D7_0715000] or PGM2 [PF3D7_0413500]. Rhea 20536, 20535; KEGG R00173; MetaNetX MNXR103368.
- ATP + Pyridoxal -> ADP + H+ + Pyridoxal 5'-phosphate in the cytosol. Pyridoxal kinase (EC 2.7.1.35), encoded by PDXK [PF3D7_0616000]. Rhea 10225, 10227; KEGG R00174; MetaNetX MNXR103361.
- Chorismate -> 4-Hydroxybenzoate + Pyruvate in the cytosol. Chorismate pyruvate lyase (EC 4.1.3.40), no gene assigned. Rhea 16508, 16505; KEGG R01302; MetaNetX MNXR96711.
- GTP + H2O -> 2-Amino-4-hydroxy-6-(erythro-1,2,3-trihydroxypropyl)dihydropteridine triphosphate + Formate + H+ in the cytosol. GTP cyclohydrolase I (EC 3.5.4.16), encoded by GCH1 [PF3D7_1224000]. Rhea 17476, 17473; KEGG R00424; MetaNetX MNXR100453.
- Guanosine 3'-diphosphate 5'-triphosphate + H2O -> H+ + Phosphate + Guanosine 3',5'-bis(diphosphate) in the cytosol. Guanosine-5'-triphosphate,3'-diphosphate diphosphatase (EC 3.6.1.40, 3.6.1.11), encoded by PF3D7_1402000. Rhea 13074, 13073; KEGG R03409; MetaNetX MNXR100099.
- 4-Methyl-5-(2-hydroxyethyl)-thiazole + ATP -> 4-Methyl-5-(2-phosphoethyl)-thiazole + ADP + H+ in the cytosol. Hydroxyethylthiazole kinase (EC 2.7.1.50), encoded by ThzK [PF3D7_1239600] or DJ1 [PF3D7_0627500] or PF3D7_1143900. Rhea 24213, 24215; KEGG R04448; MetaNetX MNXR100611.
- 2-Methyl-4-amino-5-hydroxymethylpyrimidine diphosphate + 4-Methyl-5-(2-phosphoethyl)-thiazole + H+ -> Diphosphate + Thiamin monophosphate in the cytosol. Thiamine-phosphate diphosphorylase (EC 2.5.1.3), encoded by PF3D7_0614000. Rhea 22328, 22329; KEGG R03223; MetaNetX MNXR104908.
- ATP + Thiamin monophosphate <-> ADP + Thiamine diphosphate in the cytosol. Thiamine-phosphate kinase (EC 2.7.4.16), encoded by TMK [PF3D7_1251300]. Rhea 15913, 15916; KEGG R00617; MetaNetX MNXR104907.
- H2O + Thiamine diphosphate -> H+ + Phosphate + Thiamin monophosphate in the cytosol. Thiamin pyrophosphatase (EC 3.6.1.-, 3.6.1.15), encoded by PNPase [PF3D7_0715000]. Rhea 27998, 28000; KEGG R00615; MetaNetX MNXR104756.
- 2 H2O + Thiamine diphosphate -> H+ + 2 Phosphate + Thiamin in the cytosol. Acidphosphatase (EC 3.1.3.2), encoded by GAP50 [PF3D7_0918000]. MetaNetX MNXR138860.
- 4-Amino-5-hydroxymethyl-2-methylpyrimidine + ATP -> 4-Amino-2-methyl-5-phosphomethylpyrimidine + ADP + H+ in the cytosol. Hydroxymethylpyrimidine kinase (ATP) (EC 2.7.1.49), encoded by PF3D7_0520500. MetaNetX MNXR143164.
- 4-Amino-2-methyl-5-phosphomethylpyrimidine + ATP -> 2-Methyl-4-amino-5-hydroxymethylpyrimidine diphosphate + ADP in the cytosol. Phosphomethylpyrimidine kinase (EC 2.7.4.7), encoded by PF3D7_0520500. MetaNetX MNXR143305.
- 6-hydroxymethyl dihydropterin + ATP -> 6-hydroxymethyl-dihydropterin pyrophosphate + AMP + H+ in the cytosol. 6-hydroxymethyl-dihydropterin pyrophosphokinase (EC 2.7.6.3), encoded by PPPK-DHPS [PF3D7_0810800]. Rhea 11413, 11412; KEGG R03503; MetaNetX MNXR100694.
- Chorismate <-> Isochorismate in the cytosol. Isochorismate synthase (EC 5.4.4.2), no gene assigned. Rhea 18986, 18985; KEGG R01717; MetaNetX MNXR100784.
- 2-Oxoglutarate + H+ + Isochorismate -> 2-succinyl-5-enolpyruvyl-6-hydroxy-3-cyclohexene-1-carboxylate + CO2 in the cytosol. 2-succinyl-5-enolpyruvyl-6-hydroxy-3-cyclohexene-1-carboxylate synthase (EC 2.2.1.9), no gene assigned. Rhea 25593, 25596; KEGG R08165; MetaNetX MNXR104329.
- 2-succinyl-5-enolpyruvyl-6-hydroxy-3-cyclohexene-1-carboxylate -> 2-Succinyl-6-hydroxy-2,4-cyclohexadiene-1-carboxylate + Pyruvate in the cytosol. 2-succinyl-6-hydroxy-2,4-cyclohexadiene 1-carboxylate synthase (EC 4.2.99.20), no gene assigned. Rhea 25598, 25600; KEGG R08166; MetaNetX MNXR111742.
- 2-Succinyl-6-hydroxy-2,4-cyclohexadiene-1-carboxylate -> H2O + O-Succinylbenzoate in the cytosol. O-succinylbenzoate-CoA synthase (EC 4.2.1.113), no gene assigned. Rhea 10196, 10199; KEGG R04031; MetaNetX MNXR108605.
- ATP + CoA + O-Succinylbenzoate -> AMP + Diphosphate + O-Succinylbenzoyl-CoA in the cytosol. O-succinylbenzoate-CoA ligase (EC 6.2.1.26), no gene assigned. Rhea 17012, 17011; KEGG R04030; MetaNetX MNXR104612.
- H+ + O-Succinylbenzoyl-CoA -> 1,4-dihydroxy-2-napthoyl-CoA + H2O in the cytosol. 1,4-dihydroxy-2-napthoyl-CoA synthase, no gene assigned. MetaNetX MNXR97412.
- 1,4-dihydroxy-2-napthoyl-CoA + H2O -> CoA + 1,4-Dihydroxy-2-naphthoate + H+ in the cytosol. 1,4-dihydroxy-2-napthoyl-CoA thioesterase, no gene assigned. MetaNetX MNXR97413.
- Isopentenyl diphosphate <-> Dimethylallyl diphosphate in the cytosol. Isopentenyl-diphosphate D-isomerase (EC 5.3.3.2), no gene assigned. Rhea 23286, 23287; KEGG R01123; MetaNetX MNXR100796.
- Dimethylallyl diphosphate + Isopentenyl diphosphate -> Geranyl diphosphate + Diphosphate in the cytosol. Dimethylallyltranstransferase (EC 2.5.1.1), encoded by FPPS/GGPPS [PF3D7_1128400]. Rhea 22410, 22409; KEGG R01658; MetaNetX MNXR97512.
- Geranyl diphosphate + Isopentenyl diphosphate -> Farnesyl diphosphate + Diphosphate in the cytosol. Geranyltranstransferase (EC 2.5.1.10), encoded by FPPS/GGPPS [PF3D7_1128400]. Rhea 19361, 19364; KEGG R02003; MetaNetX MNXR99634.
- ATP + (R)-Pantothenate -> D-4'-Phosphopantothenate + ADP + H+ in the cytosol. Pantothenate kinase (EC 2.7.1.33), encoded by PANK1 [PF3D7_1420600] or PANK2 [PF3D7_1437400]. Rhea 16376, 16375; KEGG R03018; MetaNetX MNXR103050.
- D-4'-Phosphopantothenate + CTP + L-Cysteine -> N-((R)-4-Phosphopantothenoyl)-L-cysteine + CMP + H+ + Diphosphate in the cytosol. Phosphopantothenate-cysteine ligase (EC 6.3.2.5), encoded by PF3D7_0412300 or PPCS [PF3D7_1102400]. Rhea 19399, 19400; KEGG R04231; MetaNetX MNXR103119.
- N-((R)-4-Phosphopantothenoyl)-L-cysteine + H+ -> CO2 + Pantetheine 4'-phosphate in the cytosol. Phosphopantothenoylcysteine decarboxylase (EC 4.1.1.36), encoded by PPCDC [PF3D7_0816100]. Rhea 16793, 16796; KEGG R03269; MetaNetX MNXR103098.
- ATP + H+ + Pantetheine 4'-phosphate -> Dephospho-CoA + Diphosphate in the cytosol. Pantetheine-phosphate adenylyltransferase (EC 2.7.7.3), encoded by PPAT [PF3D7_0704700]. Rhea 19803, 19802; KEGG R03035; MetaNetX MNXR95892.
- ATP + NAD+ -> ADP + H+ + NADP+ in the cytosol. NAD kinase (EC 2.7.1.23), encoded by PF3D7_0913300. Rhea 18631, 18632; KEGG R00104; MetaNetX MNXR101882.
- ATP + Riboflavin -> ADP + FMN + H+ in the cytosol. Riboflavin kinase (EC 2.7.1.26), encoded by PF3D7_1359100. Rhea 14360, 14359; KEGG R00549; MetaNetX MNXR103429.
- ATP + FMN + H+ -> FAD + Diphosphate in the cytosol. FMN adenylyltransferase (EC 2.7.7.2), encoded by PF3D7_1015000. Rhea 17239, 17240; KEGG R00161; MetaNetX MNXR95501.
- 2 5-Amino-4-oxopentanoate -> 2 H2O + H+ + Porphobilinogen in the cytosol. Porphobilinogen synthase (EC 4.2.1.24), no gene assigned. Rhea 24064, 24066; KEGG R00036; MetaNetX MNXR103095.
- H2O + 4 Porphobilinogen -> Hydroxymethylbilane + 4 Ammonium in the cytosol. Hydroxymethylbilane synthase (EC 2.5.1.61, 4.3.1.8), no gene assigned. Rhea 13187, 13186; KEGG R00084; MetaNetX MNXR100658.
- Hydroxymethylbilane -> H2O + Uroporphyrinogen III in the cytosol. Uroporphyrinogen-III synthase (EC 4.2.1.75), no gene assigned. Rhea 18966, 18968; KEGG R03165; MetaNetX MNXR105139.
- 4 H+ + Uroporphyrinogen III -> 4 CO2 + Coproporphyrinogen III in the cytosol. Uroporphyrinogen decarboxylase (uroporphyrinogen III) (EC 4.1.1.37), no gene assigned. Rhea 19868, 19865; KEGG R03197; MetaNetX MNXR105140.
- Coproporphyrinogen III + 2 H+ + O2 -> 2 CO2 + 2 H2O + Protoporphyrinogen IX in the cytosol. Coproporphyrinogen oxidase (O2 required) (EC 1.3.3.3), encoded by CPO [PF3D7_1142400]. Rhea 18257, 18258; KEGG R03220; MetaNetX MNXR96880.
- 1.5 O2 + Protoporphyrinogen IX -> 3 H2O + Protoporphyrin in the cytosol. Protoporphyrinogen oxidase (aerobic) (EC 1.3.3.4), encoded by PPO [PF3D7_1028100]. MetaNetX MNXR103128.
- Fe2+ + Protoporphyrin -> 2 H+ + Protoheme in the cytosol. Ferrochelatase (EC 4.99.1.1), no gene assigned. Rhea 22585, 22586; KEGG R00310; MetaNetX MNXR99471.
- H2O + Nicotinamide <-> Nicotinate + Ammonium in the cytosol. Nicotinamidase (EC 3.5.1.19), encoded by Nico [PF3D7_0320500]. Rhea 14545, 14547; KEGG R01268; MetaNetX MNXR101977.
- ATP + H2O + Nicotinate + 5-Phospho-alpha-D-ribose 1-diphosphate -> ADP + Nicotinate D-ribonucleotide + Phosphate + Diphosphate in the cytosol. Nicotinic acid mononucleotide pyrophosphorylase (EC 6.3.4.21), encoded by NAPRT [PF3D7_0629100]. Rhea 36164, 36163; KEGG R01724; MetaNetX MNXR101909.
- ATP + L-Cysteine + 1-deoxy-D-xylulose 5-phosphate + L-Tyrosine -> 4-Hydroxy-benzyl alcohol + 4-Methyl-5-(2-phosphoethyl)-thiazole + L-Alanine + AMP + CO2 + H2O + H+ + Diphosphate in the cytosol. Thiazole phosphate synthesis, encoded by (SufS [PF3D7_0716600] or NFS1 [PF3D7_0727200]) and (UBA4 [PF3D7_1365400] or PF3D7_1333200). MetaNetX MNXR104858.
- H2O + Pyridoxamine 5'-phosphate -> Phosphate + Pyridoxamine in the cytosol. Hypothetical enyme (EC 3.1.3.74), encoded by PNPase [PF3D7_0715000]. Rhea 25135, 25138; KEGG R02494; MetaNetX MNXR100763.
- ATP + Pyridoxamine -> ADP + H+ + Pyridoxamine 5'-phosphate in the cytosol. Pyridoxamine kinase (EC 2.7.1.35), encoded by PDXK [PF3D7_0616000]. Rhea 25104, 25106; KEGG R02493; MetaNetX MNXR103357.
- H2O + O2 + Pyridoxamine 5'-phosphate -> Hydrogen peroxide + Ammonium + Pyridoxal 5'-phosphate in the cytosol. Pyridoxamine 5'-phosphate oxidase (EC 1.4.3.5), encoded by PF3D7_1459700. Rhea 15818, 15819; KEGG R00277; MetaNetX MNXR103355.
- O2 + Pyridoxine 5'-phosphate -> Hydrogen peroxide + Pyridoxal 5'-phosphate in the cytosol. Pyridoxine 5'-phosphate oxidase (EC 1.4.3.5), encoded by PF3D7_1459700. Rhea 15151, 15149; KEGG R00278; MetaNetX MNXR102438.
- H2O + Pyridoxine 5'-phosphate -> Phosphate + Pyridoxine in the cytosol. Pyridoxine 5-phosphate phosphatase (EC 3.1.3.74), encoded by PNPase [PF3D7_0715000]. Rhea 25114, 25113; KEGG R01911; MetaNetX MNXR102440.
- ATP + Pyridoxine -> ADP + H+ + Pyridoxine 5'-phosphate in the cytosol. Pyridoxine kinase (EC 2.7.1.35), encoded by PDXK [PF3D7_0616000]. Rhea 25111, 25110; KEGG R01909; MetaNetX MNXR103362.

Genes: ADCL, pBAS, DHFR-TS, DHFS-FPGS, PPPK-DHPS, FPPS/GGPPS, PF3D7_1015000, GR, TRXR, GS, GCH1, PF3D7_1402000, gammaGCS, CPO, ThzK, DJ1, PF3D7_1143900, PF3D7_0520500, PNPase, PF3D7_1459700, PDX2, PDX1, PANK1, PANK2, PPAT, PDXK, PGM2, PF3D7_0913300, PF3D7_1359100, PPCDC, PF3D7_0412300, PPCS, PPO, NAPRT, TMK, Nico, GAP50, SufS, NFS1, UBA4, PF3D7_1333200, PF3D7_0614000